TLE5 (amino-terminal enhancer of split)
Signalling relations curated in SPIKE. Organism: Homo sapiens.

Downstream: TLE5 inhibits (-) NFkB by physical interaction, acting on RELA [Tetsuka 2000, PMID 10660609]
Downstream: TLE5 activates (+) LEF/TCF-BETA CATENIN by transcription regulation, acting on CTNNB1 [Beagle 2010, PMID 20676368]
Downstream: TLE5 activates (+) TCL1A by transcription regulation [French 2003, PMID 12421830]
Interacts with: SIX2 (IP) [PMID 16713569]; GFI1B (IP) [PMID 16713569]; GABARAP (IP) [PMID 16169070, 16713569]; HMGB1 (IP) [PMID 16713569]; MAPK14 (Y2H) [PMID 20936779]; AR (IP) [PMID 11416139, 16713569]; MED31 (IP) [PMID 16169070, 16713569]; HNRNPAB (Y2H) [PMID 17145710, 17353931]; RPL18A (IP) [PMID 16169070, 16713569]; RELA (IP) [PMID 10660609, 16713569]; SH3GL3 (IP) [PMID 16169070, 16713569]; CCL7 (IP) [PMID 16169070, 16713569]; SIX1 (IP) [PMID 16713569]; SIX3 (IP) [PMID 12441302, 16713569]; SNCAIP (IP) [PMID 16169070, 16713569]; STYXL1 (Y2H) [PMID 17145710, 17353931]; GTF2E1 (IP) [PMID 16713569]; ATN1 (IP) [PMID 16713569]; DUSP26 (IP) [PMID 17353931]; SIX6 (IP) [PMID 12441302, 16713569]; TLE3 (Y2H) [PMID 17145710, 17353931]; TLE1 (Y2H) [PMID 17145710, 17353931]